LSM11
Organism: Homo sapiens
Identifier: P83369
Protein name: U7 snRNA-associated Sm-like protein LSm11

Regulation collected from pathway and interaction resources:
MYC (Myc proto-oncogene protein) activates LSM11 [SPIKE; PMID 17093053]
Binding partners, no direction known: LSM10 [HINT, HPRD; PMID 12975319, 32029631]

Intercellular roles and location: intracellular
NetPath pathways: Thymic stromal lymphopoietin (TSLP)